# The Channel-forming Otopetrin (OTOP) Family (TC 1.A.110)

Transporter Classification Database family. Class 1: Channels/Pores; subclass 1.A: α-Type Channels.

The Channel-forming Otopetrin (OTOP) Family

Otopertrin1 of Danio rerio inhibits P2Y purinoceptors. It may modulate calcium homeostasis and influx of calcium in response to extracellular ATP. It is essential for the formation of otoliths in the inner ear of developing larvae and for the perception of gravity and acceleration (Söllner et al. 2004). Otoliths in bony fishes and otoconia in mammals are composite crystals consisting of calcium carbonate and proteins. These biominerals are part of the gravity and linear acceleration detection system of the inner ear. Mutations in otopetrin 1 result in lack of otoconia in tilted and mergulhador mutant mice. Söllner et al. 2004 showed that a mutation in the otop1 gene in zebrafish is responsible for the complete absence of otoliths. They examined the localization of Starmaker, a secreted protein that is abundant in otoliths in backstroke mutants. The starmaker protein accumulated within cells of the otic epithelium, indicating a possible defect in secretion. Otopetrin-1 and Otopetrin-2 are constituents of otoliths, biological crystals formed by a layer of calcium carbonate crystal that adhere to the ciliary surface of the utricular and saccular receptors in the vestibule of all vertebrates inner ears (Huang and Qian 2022).

The fish inner ear contains three large extracellular biomineral particles, otoliths, which have evolved to transduce the force of gravity into neuronal signals. Mammalian ears contain thousands of small particles called otoconia that serve a similar function. Loss or displacement of these structures can be lethal for fish and is responsible for benign paroxysmal positional vertigo (BPPV) in humans. The distinct morphologies of otoconial particles and otoliths suggest divergent developmental mechanisms. Mutations in Otopetrin 1 result in nonsyndromic otoconial agenesis and a severe balance disorder in mice. Hughes et al. 2004 showed that in zebrafish, Otop1 is essential for otolith formation. Morpholino-mediated knockdown of zebrafish Otop1 led to otolith agenesis without affecting the sensory epithelium or other structures within the inner ear. Otop1 regulates cellular Ca2+ (Hughes et al. 2007). The OTOP family was previously the DUF270 or pfam03189 family. The members of this family have three 'Otopetrin Domains' that are highly conserved between vertebrates, arthropods and nematodes, as well as a constrained predicted loop structure (Hughes et al. 2008).

By comparative transcriptome analysis of mouse taste receptor cells, Tu et al. 2018 identified OTOP1 as a proton-selective ion channel. They found that murine OTOP1 is enriched in acid-detecting taste receptor cells and is required for their zinc-sensitive proton conductance. Two related murine genes, Otop2 and Otop3, and a Drosophila ortholog also encode proton channels. Evolutionary conservation of the gene family and its widespread tissue distribution suggest a broad role for proton channels in physiology and pathophysiology (Tu et al. 2018). Structural motifs for subtype-specific pH-sensitive gating of vertebrate otopetrin proton channels have been analyzed (Teng et al. 2022).

Chen et al. 2019 presented the cryo-EM structure of OTOP3 from Xenopus tropicalis (XtOTOP3) along with functional characterization of the channel. XtOTOP3 forms a homodimer with each subunit containing 12 TMSs that can be divided into two structurally homologous halves, each half assembling as an alpha-helical barrel that could serve as a proton conduction pore. Both pores open from the extracellular half before becoming occluded at a central constriction point consisting of three highly conserved residue pairs - Gln232/585-Asp262/Asn623-Tyr322/666 (the constriction triads). Mutagenesis showed that the constriction triad from the second pore is less amenable to perturbation than that of the first pore, suggesting an unequal contribution between the two pores to proton transport. Several key residues at the interface between the two pores that are functionally important, particularly Asp509, which confers intracellular pH-dependent desensitization to OTOP channels, were also identified (Chen et al. 2019).

Otopetrins (Otop1-Otop3) comprise one of two known eukaryotic proton-selective channel families. Otop1 is required for otoconia formation and a candidate mammalian sour taste receptor. Saotome et al. 2019 reported cryo-EM structures of zebrafish Otop1 and chicken Otop3 in lipid nanodiscs. The structures have a dimeric architecture, with each subunit forming 12 TMSs, divided into structurally similar amino (N) and carboxy (C) domains. Cholesterol-like molecules occupy various sites in Otop1 and Otop3 and occlude a central tunnel. In molecular dynamics simulations, hydrophilic vestibules formed by the N- and C-domains and in the intrasubunit interface between N- and C-domains form conduits for water entry into the membrane core, suggesting three potential proton conduction pathways. By mutagenesis, Saotome et al. 2019 tested the roles of charged residues in each putative permeation pathway. The results provided a structural basis for understanding selective proton permeation and gating of this conserved family of proton channels.